Caption: Differentially expressed genes (DEGs) mapped to the plant hormone signal transduction pathway according to a Kyoto Encyclopedia of Genes and Genomes (KEGG) enrichment analysis. KEGG terms with a corrected P-value less than 0.05 were considered to be significantly enriched by DEGs. Five DEGs, comprising JAZ, MYC2, ARR-A, PR1, and PP2C, were screened and transcript levels were upregulated, which are shown in red letters on yellow blocks in the plant hormone signal transduction pathway.
Paper: A Clathrin-Related Protein, SCD2/RRP1, Participates in Abscisic Acid Signaling in Arabidopsis. Bingzhu Hou, et al. Front Plant Sci. 2020;11:892. PMC7314967, F3
Pathway figure: Differentially expressed genes (DEGs) mapped to the plant hormone signal transduction pathway according to a Kyoto Encyclopedia of Genes and Genomes (KEGG) enrichment analysis
